glucosinolate biosynthesis from pentahomomethionine

Organisms with evidence: Arabidopsis thaliana
Source: PlantCyc 17.0

Identifier: PWYQT-4474
Pathway class: Glucosinolate Biosynthesis
Linked pathways: 9-(methylsulfanyl)-2-oxononanoate -> aliphatic glucosinolate biosynthesis, side chain elongation cycle
Expected taxonomic range: Brassicales
References: PMID 19483696, 20303821, 18799661

Summary:
Glucosinolates are nitrogen and sulfur containing secondary metabolites found mainly in the order Capparales, which includes crop plants such as oilseed rape, and the model plant Arabidopsis of the Brassicaceae family. Glucosinolates play an important role in plant defense. They also give the typical sharp taste and odor to many members of the Brassicaceae family such as mustard. Glucosinolates are derived from amino acids including methionine, phenylalanine and tyrosine, or tryptophan and are grouped into aliphatic, aromatic, and indolic glucosinolates, respectively. Most of our knowledge on glucosinolate metabolism came from studies in Arabidopsis. Arabidopsis accumulates over 30 different glucosinolates, of which the majority are aliphatic glucosinolates derived from chain elongated methionine (range from homomethionine to hexahomomethionine) (compare aliphatic glucosinolate biosynthesis, side chain elongation cycle). The profile of these glucosinolates varies a lot among Arabidopsis ecotypes, a result of allelic variation of the genes involved in glucosinolate biosynthesis. The conversion of aldoxime to thiohydroximate in glucosinolate biosynthesis involves the incorporation of reduced sulfur. Cysteine was previously suggested to be the sulfur-donor. Recent evidence indicates, however, glutathione is more likely to be the sulfur-donating molecule [PMID 19483696].

Steps:
1. L-pentahomomethionine + 2 dioxygen + 2 reduced [NADPH-hemoprotein reductase] => (E)-8-(methylsulfanyl)octanal oxime + CO2 + 3 H2O + 2 oxidized [NADPH-hemoprotein reductase] (EC 1.14.14.42; RXNQT-4312)
   enzyme: CYP79F2 pentahomomethionine monooxygenase [Arabidopsis thaliana], encoded by AT1G16400; located in endoplasmic reticulum; evidence: PMID 12609033. Note: Both CYP79F1 and CYP79F2 are involved in methionine-derived aliphatic glucosinolates biosynthesis. CYP79F1 can metabolize homo, di, tri, tetra, penta, and hexahomomethionine to their corresponding aldoximes, and has higher substrate specificity for di or trihomomethionine. CYP79F2, on the other hand, can only metabolize penta and hexahomomethionine. CYP79F1 knockout plants lack short-chain aliphatic glucosinolates, whereas, CYP79F2 knockouts have reduced level of long-chain aliphatic glucosinolates but unchanged level of short chain glucosinolates. CYP79F1 is highly expressed in rosette, stem and silique. CYP79F2 is highly expressed in root.
   enzyme: CYP79F1 pentahomomethionine monooxygenase [Arabidopsis thaliana], gene not recorded (protein CYP79F1 monooxygenase); located in endoplasmic reticulum; evidence: PMID 12609033, 11133994. Note: Both CYP79F1 and CYP79F2 are involved in methionine-derived aliphatic glucosinolates biosynthesis. CYP79F1 can metabolize homo, di, tri, tetra, penta, and hexahomomethionine to their corresponding aldoximes, and has higher substrate specificity for di or trihomomethionine. CYP79F2, on the other hand, can only metabolize penta and hexahomomethionine. CYP79F1 knockout plants lack short-chain aliphatic glucosinolates, whereas, CYP79F2 knockouts have reduced level of long-chain aliphatic glucosinolates but unchanged level of short chain glucosinolates. CYP79F1 is highly expressed in rosette, stem and silique. CYP79F2 is highly expressed in root.
2. (E)-8-(methylsulfanyl)octanal oxime + dioxygen + a reduced [NADPH-hemoprotein reductase] => 1-(methylsulfanyl)-8-aci-nitrooctane + H2O + an oxidized [NADPH-hemoprotein reductase] (RXN-11418)
   no enzyme is linked to this step in the database
3. 1-(methylsulfanyl)-8-aci-nitrooctane + glutathione => (Z)-1-(glutathion-S-yl)-N-hydroxy-ω-(methylsulfanyl)octan-1-imine + H2O (RXN-11426; spontaneous)
4. (Z)-1-(glutathion-S-yl)-N-hydroxy-ω-(methylsulfanyl)octan-1-imine + H2O => (Z)-1-(L-cysteinylglycin-S-yl)-N-hydroxy-ω-(methylsulfanyl)octan-1-imine + L-glutamate (EC 3.4.19.16; RXN-11434)
   no enzyme is linked to this step in the database
5. (Z)-1-(L-cysteinylglycin-S-yl)-N-hydroxy-ω-(methylsulfanyl)octan-1-imine + H2O => (Z)-1-(L-cystein-S-yl)-N-hydroxy-ω-(methylsulfanyl)octan-1-imine + glycine (EC 3.4.13.23; RXN-19590)
   no enzyme is linked to this step in the database
6. (Z)-1-(L-cystein-S-yl)-N-hydroxy-ω-(methylsulfanyl)octan-1-imine + H2O => (Z)-ω-(methylsulfanyl)octyl-thiohydroximate + pyruvate + ammonium (EC 4.4.1.13; RXNQT-4322)
   enzyme: alkylthiohydroximate C-S lyase [Arabidopsis thaliana], encoded by AT2G20610; evidence: PMID 14871316. Note: Three lines of evidence were shown to indicate SUR1 is a C-S lyase in glucosinolate biosynthesis: 1) in vivo feeding experiment to the SUR1 mutant plant with p-hydroxyphenylacetaldoxime accumulated the expected C-S lyase substrate S-(p-hydroxyphenylacetohydroximoyl)-L-cysteine; 2) the SUR1 mutant accumulates much less of all glucosinolates measured, compared with the wild type plants, including methionine-, tryptophan- and phenylalanine-derived glucosinolates. It indicates that SUR1 is involved in the C-S lyase step for all glucosinolate biosynthesis; 3) the enzyme activity was further confirmed with the recombinant protein in E. coli, with a commonly used C-S lyase substrate djenkolic acid.
7. (Z)-1-(L-cysteinylglycin-S-yl)-N-hydroxy-ω-(methylsulfanyl)octan-1-imine + H2O => (Z)-ω-(methylsulfanyl)octyl-thiohydroximate + L-seryl-glycine (EC 4.4.1; RXN-11442)
   enzyme: alkylthiohydroximate C-S lyase [Arabidopsis thaliana], encoded by AT2G20610; evidence: PMID 14871316. Note: Three lines of evidence were shown to indicate SUR1 is a C-S lyase in glucosinolate biosynthesis: 1) in vivo feeding experiment to the SUR1 mutant plant with p-hydroxyphenylacetaldoxime accumulated the expected C-S lyase substrate S-(p-hydroxyphenylacetohydroximoyl)-L-cysteine; 2) the SUR1 mutant accumulates much less of all glucosinolates measured, compared with the wild type plants, including methionine-, tryptophan- and phenylalanine-derived glucosinolates. It indicates that SUR1 is involved in the C-S lyase step for all glucosinolate biosynthesis; 3) the enzyme activity was further confirmed with the recombinant protein in E. coli, with a commonly used C-S lyase substrate djenkolic acid.
   follows step 4
8. UDP-α-D-glucose + (Z)-ω-(methylsulfanyl)octyl-thiohydroximate => H+ + 7-(methylsulfanyl)heptyl-desulfoglucosinolate + UDP (EC 2.4.1.195; RXNQT-4327)
   enzyme: UDP-glucose:thiohydroximate S-glucosyltransferase [Arabidopsis thaliana], encoded by AT1G24100; evidence: PMID 15584955. Note: The recombinant enzyme was in vitro assayed with the commercially available substrate phenylacetothiohydroximate. And the product was confirmed as the expected desulfobenzylglucosinolate. UGT74B1 does not act with IAA, or salicylic acid. The UGT74B1 mutant accumulates less than half of all glucosinolates measured, compared with the wild type plants, including methionine-, tryptophan- and phenylalanine-derived glucosinolates. It indicates that UGT74B1 is involved in the glucosylation step for all glucosinolate biosynthesis.
   follows step 6
9. 7-(methylsulfanyl)heptyl-desulfoglucosinolate + 3'-phosphoadenylyl-sulfate => adenosine 3',5'-bisphosphate + H+ + 7-(methylsulfanyl)heptyl-glucosinolate (EC 2.8.2.38; RXNQT-4332)
   enzyme: 7-methylthioheptyldesulfoglucosinolate sulfotransferase [Arabidopsis thaliana], encoded by AtSOT18 (AT1G74090); located in cytoplasm; evidence: PMID 15358770, 16367753, 19077143. Note: Three sulfotransferases have been identified to specifically catalyze the sulfo transferring reaction involved in glucosinolate biosynthesis. Substrate specificity varies among the three genes in the same ecotype (C24) and between ecotypes (C24 versus Col). AtSOT16 (C24) has broad substrate specificities. Tryptophan and phenylalanine-derived desulfoglucosinolates (desulfoGS) are the best substrates. Also accepts methionine-derived desulfoGS of chain length C3, C4, C5, C6, C7 and C8, although at much lower activities. AtSOT17 (C24) has narrow substrate specificities. Does not act upon tryptophan-derived desulfoGS. Phenylalanine-derived benzyldesulfoglucosinolate is the best substrate. Also accepts methionine derived desulfoGS but has a strong preference for longer side chains, C6, C7 and C8. AtSOT18 (C24) also has narrow substrate specificities. Does not act upon tryptophan-derived desulfoGS. Accepts phenylalanine-derived desulfoGS. Also accepts methionine derived desulfoGS but has a strong preference of longer side chains, C6, C7 and C8. AtSOT18 (Col) has broad substrate specificities with trytophan, phenylalanine and methionine-derived desulfoGS. Here the enzyme data of AtSOT18 came from the Col ecotype.
   enzyme: 7-methylthioheptyldesulfoglucosinolate sulfotransferase [Arabidopsis thaliana], encoded by AtSOT16 (AT1G74100); located in cytoplasm; evidence: PMID 15358770, 16367753, 19077143. Note: Three sulfotransferases have been identified to specifically catalyze the sulfo transferring reaction involved in glucosinolate biosynthesis. Substrate specificity varies among the three genes in the same ecotype (C24) and between ecotypes (C24 versus Col). AtSOT16 (C24) has broad substrate specificities. Tryptophan and phenylalanine-derived desulfoglucosinolates (desulfoGS) are the best substrates. Also accepts methionine-derived desulfoGS of chain length C3, C4, C5, C6, C7 and C8, although at much lower activities. AtSOT17 (C24) has narrow substrate specificities. Does not act upon tryptophan-derived desulfoGS. Phenylalanine-derived benzyldesulfoglucosinolate is the best substrate. Also accepts methionine derived desulfoGS but has a strong preference for longer side chains, C6, C7 and C8. AtSOT18 (C24) also has narrow substrate specificities. Does not act upon tryptophan-derived desulfoGS. Accepts phenylalanine-derived desulfoGS. Also accepts methionine derived desulfoGS but has a strong preference of longer side chains, C6, C7 and C8. AtSOT18 (Col) has broad substrate specificities with trytophan, phenylalanine and methionine-derived desulfoGS. Here, the enzyme data of AtSOT16 came from the C24 ecotype.
   enzyme: 7-methylthioheptyldesulfoglucosinolate sulfotransferase [Arabidopsis thaliana], encoded by AtSOT17 (AT1G18590); located in cytoplasm; evidence: PMID 15358770, 16367753, 19077143. Note: Three sulfotransferases have been identified to specifically catalyze the sulfo transferring reaction involved in glucosinolate biosynthesis. Substrate specificity varies among the three genes in the same ecotype (C24) and between ecotypes (C24 versus Col). AtSOT16 (C24) has broad substrate specificities. Tryptophan and phenylalanine-derived desulfoglucosinolates (desulfoGS) are the best substrates. Also accepts methionine-derived desulfoGS of chain length C3, C4, C5, C6, C7 and C8, although at much lower activities. AtSOT17 (C24) has narrow substrate specificities. Does not act upon tryptophan-derived desulfoGS. Phenylalanine-derived benzyldesulfoglucosinolate is the best substrate. Also accepts methionine derived desulfoGS but has a strong preference for longer side chains, C6, C7 and C8. AtSOT18 (C24) also has narrow substrate specificities. Does not act upon tryptophan-derived desulfoGS. Accepts phenylalanine-derived desulfoGS. Also accepts methionine derived desulfoGS but has a strong preference of longer side chains, C6, C7 and C8. AtSOT18 (Col) has broad substrate specificities with trytophan, phenylalanine and methionine-derived desulfoGS. Here the enzyme data of ATSOT17 came from the C24 ecotype.
10. 7-(methylsulfanyl)heptyl-glucosinolate + dioxygen + NADPH + H+ => 7-(methylsulfinyl)heptyl-glucosinolate + H2O + NADP+ (EC 1.14.13.237; RXNQT-4337)
   enzyme: 7-methylthioheptylglucosinolate S-oxygenase [Arabidopsis thaliana], encoded by GS-OX3 (AT1G62560), GS-OX1 (AT1G65860), GS-OX2 (AT1G62540)

Genes (9): AT1G16400, AT2G20610, AT1G24100, AtSOT18, AtSOT16, AtSOT17, GS-OX3, GS-OX1, GS-OX2
